Reaction: N-acetyl-alpha-D-glucosamine 1-phosphate + N-acetyl-beta-D-glucosamine = N,N'-diacetylchitobiose + phosphate
Mass and charge balanced.
Compounds:
- N-acetyl-alpha-D-glucosamine 1-phosphate (MNXM1105798; chebi:57776), C8H14NO9P, charge -2, SMILES CC(=O)N[C@H]1[C@@H](OP(=O)([O-])[O-])O[C@H](CO)[C@@H](O)[C@@H]1O
- N-acetyl-beta-D-glucosamine (MNXM2138; chebi:28009), C8H15NO6, charge 0, SMILES CC(=O)N[C@@H]1[C@@H](O)[C@H](O)[C@@H](CO)O[C@H]1O
- N,N'-diacetylchitobiose (MNXM1106005; chebi:28681), C16H28N2O11, charge 0, SMILES CC(=O)N[C@H]1[C@H](O[C@H]2[C@H](O)[C@@H](NC(C)=O)C(O)O[C@@H]2CO)O[C@H](CO)[C@@H](O)[C@@H]1O
- phosphate (MNXM9; chebi:43474), HO4P, charge -2, SMILES [H]OP(=O)([O-])[O-]

The same reaction in each source database:
- ModelSEED: Phosphate + Chitobiose = N-Acetyl-beta-D-glucosamine + N-Acetyl-alpha-D-glucosamine 1-phosphate

Names: N,N'-diacetylchitobiose:phosphate N-acetyl-D-glucosaminyltransferase; R09942; N,N'-diacetylchitobiose phosphorylase
EC numbers: 2.4.1.280 (N,N'-diacetylchitobiose phosphorylase)
Source identifiers: ModelSEED rxn16785
MetaNetX MNXR173881
